A KEGG ortholog group

Pathways:
Pathways in cancer (map05200)
Non-small cell lung cancer (map05223)
PD-L1 expression and PD-1 checkpoint pathway in cancer (map05235)

Diseases:
Non-small cell lung cancer (H00014)
Neuroblastoma (H00043)
Anaplastic large-cell lymphoma (H01601)
Peripheral T cell lymphoma (H01892)

Functional classification:
KEGG Orthology (KO) > Brite Hierarchies > Protein families: metabolism > Protein kinases
KEGG Orthology (KO) > Brite Hierarchies > Protein families: signaling and cellular processes > CD molecules
Enzymes > 2. Transferases > 2.7  Transferring phosphorus-containing groups > 2.7.10  Protein-tyrosine kinases > 2.7.10.1  receptor protein-tyrosine kinase
Protein kinases > Receptor tyrosine kinases (RTK) > ALK family
CD molecules > Proteins

The ortholog described above: anaplastic lymphoma kinase
KEGG ortholog K05119
Symbol: ALK, CD246
EC: 2.7.10.1

Genes in model organisms:
Homo sapiens (human): ALK
Mus musculus (house mouse): Alk
Drosophila melanogaster (fruit fly): Alk
Caenorhabditis elegans (nematode): scd-2
Rattus norvegicus (rat): Alk
Danio rerio (zebrafish): alk, ltk

References:
Morris SW et al. ALK, the chromosome 2 gene locus altered by the t(2;5) in non-Hodgkin's lymphoma, encodes a novel neural receptor tyrosine kinase that is highly related to leukocyte tyrosine kinase (LTK) Oncogene 14:2175-88 (1997) PMID:9174053
Palmer RH et al. Anaplastic lymphoma kinase: signalling in development and disease. Biochem J 420:345-61 (2009) doi:10.1042/BJ20090387
